glycine:lipoylprotein oxidoreductase (decarboxylating and acceptor-aminomethylating)
KEGG reaction R03425

[Equation]
Glycine + Lipoylprotein <=> [Protein]-S8-aminomethyldihydrolipoyllysine + CO2

[Compounds]
CO2 (C00011, CO2)
Glycine (C00037, C2H5NO2)
[Protein]-S8-aminomethyldihydrolipoyllysine (C01242, C9H19N2OS2R)
Lipoylprotein (C02051, C8H14NOS2R)

[Substrate-product pairs]
[Protein]-S8-aminomethyldihydrolipoyllysine / Lipoylprotein (RC00929)
Glycine / [Protein]-S8-aminomethyldihydrolipoyllysine (RC02880)

[Pathways]
Glycine, serine and threonine metabolism (map00260)
Lipoic acid metabolism (map00785)
Metabolic pathways (map01100)
Carbon metabolism (map01200)

[Modules]
Glycine cleavage system (M00621)

[Enzymes]
glycine dehydrogenase (aminomethyl-transferring) (EC 1.4.4.2)

[Orthologs]
glycine cleavage system P protein (glycine dehydrogenase) (GLDC, gcvP, K00281): human GLDC; budding yeast GCV2; Arabidopsis GLDP2, GLDP1; E. coli gcvP
glycine cleavage system P protein (glycine dehydrogenase) subunit 1 (gcvPA, K00282)
glycine cleavage system P protein (glycine dehydrogenase) subunit 2 (gcvPB, K00283)

[Comment]
a part step of glycine cleavage system (see R01221, R03425+R04125+R03815)

[Cross-references]
RHEA: 24307
